GlcA-n-3-O-sulfoGlcNS (cpd27155) in ModelSEED biochemistry

formula C12H16NO17R2S2, charge -3; SMILES *O[C@H]1O[C@H](CO)[C@@H](O[C@@H]2O[C@H](C(=O)[O-])[C@@H](O*)[C@H](O)[C@H]2O)[C@H](OS(=O)(=O)[O-])[C@H]1NS(=O)(=O)[O-]

Synonyms: heparan sulfate containing a glucuronate--N,3-O-disulfo-D-glucosamine disaccharide

MetaCyc GlcA-n-3-O-sulfoGlcNS

Consumed in:
- GlcA-n-3-O-sulfoGlcNS <=> Short-Heparan-Fragments (rxn21937, EC 3.2.1.166)
- H2O + GlcA-n-3-O-sulfoGlcNS <=> Short-Heparan-Fragments (rxn43701)